# LDB3 mutation
KEGG variant 11155v1, Homo sapiens
Type: Loss of function
Gene: LDB3  LIM domain-binding protein 3 isoform 1

Variations
- mutations; OmimVar: 605906

Networks
- Cytoskeleton in muscle cells (nt06539)

Diseases
- Hypertrophic cardiomyopathy (H00292)
- Dilated cardiomyopathy (H00294)
- Myofibrillar myopathies (H00595)
- Left ventricular noncompaction (H01216)

References
- Koopmann TT et al. Biallelic loss of LDB3 leads to a lethal pediatric dilated cardiomyopathy. Eur J Hum Genet 31:97-104 (2023) doi:10.1038/s41431-022-01204-9
- Behin A et al. Myofibrillar myopathies: State of the art, present and future challenges. Rev Neurol (Paris) 171:715-29 (2015) doi:10.1016/j.neurol.2015.06.002
